Tex261 (MGI:MGI:1096575)
GO-CAM causal activity model. Organism: Mus musculus.

Annotated activities:
- Tex261 acts causally upstream of or within positive regulation of apoptotic process [genetic interaction: PMID 17803966]